# TGM2-HD-CALM1 complex

Organism: Homo sapiens
Source: CORUM
Purification: coimmunoprecipitation
Reference: PMID 14985437

Inhibiting the interaction of calmodulin with transglutaminase and huntingtin protein could decrease cross-linking and diminish huntingtin aggregate formation in the HD brain. P62158 is obsolete. On May 10, 2017 this ID became obsolete. It can now be found as secondary accession in P0DP23, P0DP24 and P0DP25.

Subunits (3):
- CALM1 (calmodulin 1): Calmodulin-1
- TGM2 (transglutaminase 2): Protein-glutamine gamma-glutamyltransferase 2
- HTT (huntingtin): Huntingtin

Functions: protein-containing complex assembly
